CTBP1+CREBBP+HNF1A+TLE1+CTNNB1+SMAD4 complex

Organism: Homo sapiens

Subunits:
C-terminal-binding protein 1 (CTBP1, UniProt Q13363), EC 1.1.1.-. Involved in controlling the equilibrium between tubular and stacked structures in the Golgi complex. Functions in brown adipose tissue (BAT) differentiation. Corepressor targeting diverse transcription regulators such as GLIS2. Has dehydrogenase activity
CREB-binding protein (CREBBP, UniProt Q92793), EC 2.3.1.48. Acetylates histones, giving a specific tag for transcriptional activation. Also acetylates non-histone proteins, like NCOA3 and FOXO1. Binds specifically to phosphorylated CREB and enhances its transcriptional activity toward cAMP-responsive genes. Acts as a coactivator of ALX1 in the presence of EP300.
Hepatocyte nuclear factor 1-alpha (HNF1A, UniProt P20823). Transcriptional activator that regulates the tissue specific expression of multiple genes, especially in pancreatic islet cells and in liver. Required for the expression of several liver specific genes. Binds to the inverted palindrome 5'-GTTAATNATTAAC-3'.
Transducin-like enhancer protein 1 (TLE1, UniProt Q04724). Transcriptional corepressor that binds to a number of transcription factors. Inhibits NF-kappa-B-regulated gene expression. Inhibits the transcriptional activation mediated by FOXA2, and by CTNNB1 and TCF family members in Wnt signaling. The effects of full-length TLE family members may be modulated by association with dominant-negative AES. Unusual function as coactivator for ESRRG.
Catenin beta-1 (CTNNB1, UniProt P35222). Involved in signal transduction through the Wnt pathway. Nuclear beta-catenin it involved in transcriptional regulation by association with transcription factors of the TCF/LEF family
Mothers against decapentaplegic homolog 4 (SMAD4, UniProt Q13485). In muscle physiology, plays a central role in the balance between atrophy and hypertrophy. When recruited by MSTN, promotes atrophy response via phosphorylated SMAD2/4. MSTN decrease causes SMAD4 release and subsequent recruitment by the BMP pathway to promote hypertrophy via phosphorylated SMAD1/5/8. Acts synergistically with SMAD1 and YY1 in bone morphogenetic protein (BMP)-mediated cardiac-specific gene expression. Binds to SMAD binding elements (SBEs) (5'-GTCT/AGAC-3') within BMP response element (BMPRE) of cardiac activating regions (By similarity). Common SMAD (co-SMAD) is the coactivator and mediator of signal transduction by TGF-beta (transforming growth factor). Component of the heterotrimeric SMAD2/SMAD3-SMAD4 complex that forms in the nucleus and is required for the TGF-mediated signaling. Promotes binding of the SMAD2/SMAD4/FAST-1 complex to DNA and provides an activation function required for SMAD1 or SMAD2 to stimulate transcription. Component of the multimeric SMAD3/SMAD4/JUN/FOS complex which forms at the AP1 promoter site; required for synergistic transcriptional activity in response to TGF-beta. May act as a tumor suppressor. Positively regulates PDPK1 kinase activity by stimulating its dissociation from the 14-3-3 protein YWHAQ which acts as a negative regulator.

Reactions it takes part in:
CTBP1+CREBBP+HNF1A+TLE1 complex => CTBP1+CREBBP+HNF1A+TLE1+CTNNB1+SMAD4 complex
CTBP1+CREBBP+HNF1A+TLE1 complex + CTBP1+CREBBP+HNF1A+TLE1+CTNNB1+SMAD4 complex => MYC+CCND1+PPARD complex